Caption: An enzyme responsible for conversion from pyruvate to acetyl-CoA, Pyruvate dehydrogenase (EC 1.2.4.1; GSMUA_Achr5P25000_001_MUSAC) was present 3.7-fold lower in abundance in inoculated samples. Aconitate (EC 4.2.1.3; GSMUA_Achr11P01170_001_MUSAC) and succinate dehydrogenase (EC 1.3.5.1; GSMUA_Achr6P31640_001_MUSAC and ITC1587_Bchr7_P18621_MUSBA) too, was present in lower abundance level in inoculated samples. Two types (EC 1.1.1.41 and EC 1.1.1.42) of isocitrate dehydrogenase (GSMUA_Achr1P05110_001_MUSAC) were detected only in inoculated samples (marked with black stars). Enzymes present in lower abundance levels in inoculated samples were marked with black arrows pointing downward.
Paper: Elucidation of the compatible interaction between banana and Meloidogyne incognita via high-throughput proteome profiling. Aisyafaznim Al-Idrus, et al. PLoS One. 2017;12(6):e0178438. PMC5456091, Fig 7
Pathway figure: Elucidation of the compatible interaction between banana and Meloidogyne incognita via high-throughput proteome profiling
